bsdB to bsdD operon
Bacillus subtilis 168, SubtiWiki

Genes in order:
1. bsdB (BSU_03630): phenolic acid decarboxylase
2. bsdC (BSU_03640): phenolic acid decarboxylase
3. bsdD (BSU_03651): phenolic acid decarboxylase

Activated by: bsdA
